Pathway figure: Ductal bile modification
Paper: Physiology of Cholangiocytes. James H. Tabibian, et al. Compr Physiol. ;3(1):10.1002/cphy.c120019. PMC3831353, Figure 6

Caption: Mechanisms of ductal bile modification. According to a widely accepted model, secretin induces HCO3−-rich fluid secretion from cholangiocytes via the cyclic adenosine 3′,5′-monophosphate-protein kinase A (cAMP-PKA) signaling pathway by activation of the apical cystic fibrosis transmembrane conductance regulator (CFTR) Cl−channel resulting in extrusion of Cl− ions, which in turn stimulate the Cl−/HCO3− exchanger AE2 and subsequent secretion of HCO3−. Secreted HCO3− ions drive passive aquaporin 1 (AQP1)-mediated movement of water in response to established osmotic gradients. An alternative mechanism of Cl– efflux is also shown, consisting of acetylcholine (ACh) binding to basolateral M3 muscarinic receptors, which leads to increases in inositol trisphosphate (IP3), which binds to (types I and II) IP3Rs, causing release of Ca2+ and activation of apical Cl− secretion. AC, adenylate cyclase; Gs, Gs protein; PKA, protein kinase A; SR, secretin receptor. [Adapted from Masyuk et al. (), with permission].
